A compound

Properties
Formula: C25H38O16
Exact mass: 594.216
Mol weight: 594.5596

The compound described above: Zizybeoside II
KEGG compound C17565

Cross-references
PubChem: 96023910
ChEBI: 81188
NIKKAJI: J2.119.936B
